Text mining of the figure suggests these Homo sapiens genes: PSAT1, FAS, PHGDH

Caption: Glycolysis and its relationship with other metabolic pathways in TNBC. Due to higher glucose uptake in TNBC, the pyruvate produced from glucose enters the TCA cycle in mitochondria as Ac-CoA (acetyl coenzyme A). The malate that exits or is converted from pyruvate forms asparagine, whose high expression is associated with poor prognosis in TNBC. The high LDH (lactate dehydrogenase) expression allows elevated lactate efflux, which acidifies extracellular matrix and promotes tumor aggressiveness. Upregulated protein glycosylation via the hexosamine biosynthetic pathway (HBP) and increased NADPH production is described by upregulated pentose phosphate pathway (PPP) and serine synthesis. Additionally, higher fatty acid synthesis (FAO) characterized in TNBC also promotes the energy utilization of tumor cells.
Paper: Therapeutic Potential of Tumor Metabolic Reprogramming in Triple-Negative Breast Cancer. Gyöngyi Munkácsy, et al. Int J Mol Sci. 2023 Apr;24(8). PMC10138520, F3
Pathway figure: Glycolysis and its relationship with other metabolic pathways in TNBC
